Ortholog: fatty acid-binding protein 1, liver
KEGG ortholog K08750
Symbol: FABP1, L-FABP

[Pathways]
* PPAR signaling pathway (map03320)
* Alcoholic liver disease (map04936)
* Fat digestion and absorption (map04975)

[Genes in model organisms]
* Homo sapiens (human): FABP1
* Mus musculus (house mouse): Fabp1
* Rattus norvegicus (rat): Fabp1
* Danio rerio (zebrafish): fabp1b.1, fabp1a

[References]
* Storch J and Thumser AE. Tissue-specific functions in the fatty acid-binding protein family. J Biol Chem 285:32679-83 (2010) doi:10.1074/jbc.R110.135210
* Chan L et al. Human liver fatty acid binding protein cDNA and amino acid sequence. Functional and evolutionary implications. J Biol Chem 260:2629-32 (1985) PMID:3838309
